JARID2
Type: protein
Organism: Homo sapiens
Identifier: Q92833
Protein name: Protein Jumonji

Curated causal relations that act on it:
1. PAX7-FOXO1 (fusion protein) increases the expression of JARID2 by transcriptional regulation.
  Evidence (PMID 23435416; Homo sapiens): JARID2 is a direct target of the PAX3-FOXO1 fusion protein and inhibits myogenic differentiation of rhabdomyosarcoma cells  we demonstrated that JARID2 is a direct transcriptional target of the PAX3-FOXO1 fusion protein.  Therefore, JARID2 is a downstream effector of PAX3-FOXO1 that maintains an undifferentiated myogenic phenotype that is characteristic of RMS
2. miR-155 (microRNA) represses the expression of JARID2 by post transcriptional regulation.
  Evidence (PMID 31390932; Homo sapiens): Mechanically, LINC01133 functioning as a ceRNA targeted miR-4784 to augment AHDC1 expression. Finally, LINCO1133/miR-4784 aggravated the malignant growth and aggressiveness and EMT of cervical cancer in an AHDC1-dependant way. In conclusion, we unveiled that LINC01133 may function as a ceRNA for miR-4784 to advance AHDC1 expression, intensifying CC cell malignant phenotypes and EMT process, which may demonstrate the implied value of LINC01133 as a therapeutic target for CC patients.